Romifidine (INN)
KEGG drug D08487
Also called: Sedivet (TN)

Properties:
Formula: C9H9BrFN3
Exact mass: 256.9964
Mol weight: 258.09

Efficacy:
Sedative (veterinary), alpha2-Adrenergic receptor agonist

Targets:
ADRA2

Class:
Cardiovascular agent
DG01456  Adrenergic receptor agonist
DG01450  alpha-Adrenergic receptor agonist
DG01449  alpha2-Adrenergic receptor agonist

Classification:
Drug groups > Cardiovascular agent > DG01456  Adrenergic receptor agonist > DG01450  alpha-Adrenergic receptor agonist > DG01449  alpha2-Adrenergic receptor agonist
Target-based classification of drugs > G Protein-coupled receptors > Rhodopsin family > Adrenaline > ADRA2

Cross-references:
CAS: 65896-16-4
PubChem: 96025173
LigandBox: D08487
J-GLOBAL: J969.964C
